Potassium channel toxin kappa-KTx 5.1 (UniProt P0DJ41, HMDBP12436); also called HelaTx1

Organism: Heterometrus laoticus
Specific function: Weak blocker of potassium channels Kv1.1/KCNA1 (IC(50)=9.9 uM) and Kv1.6/KCNA6 (~60% block at 30 uM of toxin) (PubMed:22305749). Acts by binding to the pore and occluding it (PubMed:22305749). Has a voltage-dependent mode of action, which can be explained by a high content of basic residues causing repulsions at higher membrane voltages (PubMed:22305749). Shows a weak interaction with muscle-type nicotinic acetylcholine receptors (nAChR), since it inhibits alpha-bungarotoxin binding to muscle-type nAChR from T.californica (IC(50)=1.4 uM) (PubMed:31276191). This suggests it probably weakly inhibits muscle nAChR (PubMed:31276191).

Associated metabolites:
alpha-Bungarotoxin

Gene Ontology:
Cellular component: extracellular region; host cell postsynaptic membrane
Molecular function: toxin activity

References:
PMID 22305749, PMID 31276191